MNXR151902: (R)-2-haloacid dehalogenase (configuration-retaining)

Reaction: an (R)-2-haloacid (MNXM5914) + H2O (WATER) = Halide (MNXM727917) + a (2R)-2-hydroxycarboxylate (MNXM729443)
Not balanced or not checked.
Compounds:
- an (R)-2-haloacid (MNXM5914; chebi:137406), C2HO2*2, charge -1, SMILES [*]C([*])C(=O)[O-]
- H2O (WATER; mnx:WATER), H2O, charge 0, SMILES [H]O[H]
- Halide (MNXM727917; keggC:C00462), H4*, charge 0, SMILES [H][*]([H])([H])[H]
- a (2R)-2-hydroxycarboxylate (MNXM729443; chebi:58314), C2H2O3*, charge -1, SMILES [*][C@@H](O)C(=O)[O-]
EC numbers: 3.8.1.11 (2-haloacid dehalogenase (configuration-retaining))

The same reaction in each source database:
- KEGG R07310 ((R)-2-haloacid dehalogenase (configuration-retaining)): (R)-2-Haloacid + H2O <=> (R)-2-Hydroxyacid + Halide
